Protein N-pros-phosphohistidine (cpd12508) in ModelSEED biochemistry

formula C7H7N4O5PR2, charge -2, mass 260.0; SMILES *NC(=O)[C@H](Cc1cncn1P(=O)([O-])[O-])NC(*)=O

Synonyms: Protein N(pi)-phospho-L-histidine; Protein N-pros-phospho-L-histidine; Protein Npi-phospho-L-histidine

KEGG C04261

Formed in:
- ATP + Protein histidine <=> ADP + H+ + Protein N-pros-phosphohistidine (rxn06197, EC 2.7.13.1)
- Phosphoenolpyruvate + Protein histidine <=> Pyruvate + Protein N-pros-phosphohistidine (rxn06200, EC 2.7.3.9)
Consumed in:
- Sucrose + Protein N-pros-phosphohistidine <=> 6-Phosphosucrose + Protein histidine (rxn05899, EC 2.7.1.69)
- D-Mannose + Protein N-pros-phosphohistidine <=> D-mannose-6-phosphate + Protein histidine (rxn06201, EC 2.7.1.69)
- GLUM + Protein N-pros-phosphohistidine <=> D-Glucosamine phosphate + Protein histidine (rxn06202, EC 2.7.1.69)
- D-Mannitol + Protein N-pros-phosphohistidine <=> Protein histidine + D-mannitol, 1-(dihydrogenphosphate) (rxn06224, EC 2.7.1.69)
- D-Glucose + Protein N-pros-phosphohistidine <=> D-glucose-6-phosphate + Protein histidine (rxn06231, EC 2.7.1.69)
- Protein N-pros-phosphohistidine + Sugar <=> Protein histidine + Sugar phosphate (rxn06305, EC 2.7.1.69)
- D-Fructose + Protein N-pros-phosphohistidine <=> D-fructose-1-phosphate + Protein histidine (rxn06348, EC 2.7.1.69)
- L-Sorbose + Protein N-pros-phosphohistidine <=> L-Sorbose 1P + Protein histidine (rxn06578, EC 2.7.1.69)
- Maltose + Protein N-pros-phosphohistidine <=> maltose-6-phosphate + Protein histidine (rxn06592, EC 2.7.1.69)
- LACT + Protein N-pros-phosphohistidine <=> Lactose-6-phosphate + Protein histidine (rxn06677, EC 2.7.1.69)
- Salicin + Protein N-pros-phosphohistidine <=> Salicin-6P + Protein histidine (rxn06678, EC 2.7.1.69)
- Ursin + Protein N-pros-phosphohistidine <=> Arbutin-6P + Protein histidine (rxn06860, EC 2.7.1.69)
- N-Acetyl-D-glucosamine + Protein N-pros-phosphohistidine <=> N-Acetyl-D-glucosamine 6-phosphate + Protein histidine (rxn06883, EC 2.7.1.69)
- Dulcose + Protein N-pros-phosphohistidine <=> Galactitol 1-phosphate + Protein histidine (rxn06934, EC 2.7.1.69)
- Sorbitol + Protein N-pros-phosphohistidine <=> D-glucitol 6-phosphate + Protein histidine (rxn06983, EC 2.7.1.69)
- Protein N-pros-phosphohistidine <=> Protein histidine (rxn07075, EC 2.7.1.69)
- L-Ascorbate + Protein N-pros-phosphohistidine <=> Protein histidine + L-Ascorbate 6-phosphate (rxn07486, EC 2.7.1.69)
- N-Acetyl-D-chondrosamine + Protein N-pros-phosphohistidine <=> N-Acetyl-D-galactosamine 6-phosphate + Protein histidine (rxn11878, EC 2.7.1.69)
- D-Chondrosamine + Protein N-pros-phosphohistidine <=> D-Galactosamine 6-phosphate + Protein histidine (rxn11879, EC 2.7.1.69)
- TRHL + Protein N-pros-phosphohistidine <=> Trehalose 6-phosphate + Protein histidine (rxn11965, EC 2.7.1.69)
- N-Acetylmuramate + Protein N-pros-phosphohistidine <=> Protein histidine + MurNAc 6-phosphate (rxn14191, EC 2.7.1.69)
- Protein N-pros-phosphohistidine + alpha-D-Mannose <=> D-mannose-6-phosphate + Protein histidine (rxn15350, EC 2.7.1.69)
- beta-D-Mannose + Protein N-pros-phosphohistidine <=> D-mannose-6-phosphate + Protein histidine (rxn15351, EC 2.7.1.69)
- beta-D-Glucosamine + Protein N-pros-phosphohistidine <=> D-Glucosamine phosphate + Protein histidine (rxn15352, EC 2.7.1.69)
- Protein N-pros-phosphohistidine + alpha-D-Glucose <=> Protein histidine + alpha-D-Glucose 6-phosphate (rxn15363, EC 2.7.1.69)
- alpha-Maltose + Protein N-pros-phosphohistidine <=> maltose-6-phosphate + Protein histidine (rxn15448, EC 2.7.1.69)
- beta-Lactose + Protein N-pros-phosphohistidine <=> Lactose-6-phosphate + Protein histidine (rxn15459, EC 2.7.1.69)
- N-Acetyl-beta-D-glucosamine + Protein N-pros-phosphohistidine <=> N-Acetyl-D-glucosamine 6-phosphate + Protein histidine (rxn15535, EC 2.7.1.69)
- N-Acetyl-beta-D-galactosamine + Protein N-pros-phosphohistidine <=> N-Acetyl-D-galactosamine 6-phosphate + Protein histidine (rxn15728, EC 2.7.1.69)
- N-Acetylmuramate + Protein N-pros-phosphohistidine <=> Protein histidine + N-Acetyl-beta-muramate 6-phosphate (rxn15746, EC 2.7.1.69)
- L-Fucose + Protein N-pros-phosphohistidine <=> L-Fucose 1-phosphate + Protein histidine (rxn15825, EC 2.7.1.69)
- Sucrose + Protein N-pros-phosphohistidine <=> Protein histidine + Sucrose 6-phosphate (rxn39272)
- D-Glucose + Protein N-pros-phosphohistidine <=> Protein histidine + alpha-D-Glucose 6-phosphate (rxn39360)
- Glucosaminate + Protein N-pros-phosphohistidine <=> Protein histidine + 6-Phospho-D-glucosaminate (rxn40214)